L-fucose metabolism in Salmonella typhi

Class: Carbohydrate metabolism

Member: L-fucose mutarotase, gene fucU (STY3118), UniProt Q8Z427, EC 5.1.3.29
  alpha-L-fucose = beta-L-fucose [RHEA:25580]
  Location: Cytoplasm
  Function: Involved in the anomeric conversion of L-fucose.
  Evidence for the pathway: by sequence model
